Organism: Lactococcus lactis subsp. cremoris (strain SK11)

Sub-pathway: GMP from XMP (L-Gln route)
Step 1 of 1: GMP synthase [glutamine-hydrolyzing], gene guaA (LACR_1583), UniProt Q02Y87, EC 6.3.5.2
  XMP + L-glutamine + ATP + H2O = GMP + L-glutamate + AMP + diphosphate + 2 H(+) [RHEA:11680]
  Evidence for the pathway: by sequence model

Pathway: GMP biosynthesis (purine metabolism) in Lactococcus lactis subsp. cremoris (strain SK11).
